6-Deoxydihydrokalafungin
KEGG compound C12435
Also called: DDHK

## Properties
* Formula: C16H16O5
* Exact mass: 288.0998
* Mol weight: 288.29

## Reactions
* (S)-DNPA <=> 6-Deoxydihydrokalafungin (R06695)
* 6-Deoxydihydrokalafungin + Oxygen <=> Dihydrokalafungin + H2O (R06696)
* 6-Deoxydihydrokalafungin + Reduced FMN + Oxygen <=> Dihydrokalafungin + FMN + H2O (R09314, EC 1.14.14.-)

## Pathways
* Biosynthesis of type II polyketide products (map01057)
* Metabolic pathways (map01100)
* Biosynthesis of secondary metabolites (map01110)

## Modules
* Dihydrokalafungin biosynthesis, octaketide => dihydrokalafungin (M00779)

## Cross-references
* PubChem: 582825
* NIKKAJI: J1.860.476K
